Functional roles, each with the reactions it catalyses.

Bis(5'-nucleosyl)-tetraphosphatase (asymmetrical) (EC 3.6.1.17)
  rxn00714: H2O + UppppU => UTP + 2 H+ + UMP

Name of this SEED subsystem: CBSS-176279.3.peg.1262
Class: Clustering-based subsystems